FCY21 (SGD:S000000862)
Organism: Saccharomyces cerevisiae S288C
Type: Gene Ontology causal activity model

Annotated activities:
- FCY21 acts in purine-containing compound transmembrane transport [sequence alignment: PMID 16845689]
- FCY21 acts in cytosine transport [mutant phenotype: PMID 16845689]
- FCY21 has nucleobase transmembrane transporter activity [mutant phenotype: PMID 16845689]
Other statements:
- FCY21 (located in plasma membrane) [sequence alignment: PMID 16845689]